Relations of Homo sapiens GVINP1 in Comparative Toxicogenomics Database, through Pathway Commons
Pathway Commons computed the links between genes from records about chemicals. Many just mean that two genes share a chemical or a treatment in the cited papers.

GVINP1 is affected by CGP 52608 [PMID 28238834]; S-(1,2-dichlorovinyl)-L-cysteine [PMID 35811015]; coumarin [PMID 35688186]; hydroquinone [PMID 31256213]; lipopolysaccharide [PMID 35811015]; nickel atom [PMID 23195993, 25583101]; paracetamol [PMID 26690555]; perfluorooctanoic acid [PMID 36326898]; temozolomide [PMID 31758290].
GVINP1 is in a complex with RORA.